nitric oxide biosynthesis II (mammals)

Organisms with evidence: Homo sapiens, Glycine max, Arabidopsis thaliana
Source: PlantCyc 17.0

Identifier: PWY-4983
Pathway class: Nitric Oxide Biosynthesis
Part of: superpathway of L-citrulline metabolism
Linked pathways: L-arginine -> L-arginine biosynthesis II (acetyl cycle) -> urea cycle
References: PMID 20708206, 20709426, 17513437, 11286923, 15231269, 14526079, 17030145, 17651442

Summary:
General background: The metabolism of L-arginine comprises various pathways that overlap and interconnect with each other such as the arginine biosynthesis II (acetyl cycle), urea cycle and the citrulline-nitric oxide cycle (this pathway). Nitric oxide (NO), the main product of this cycle, has been established for some time as a unique type of biological messenger in animal cells [PMID 17513437]. Moreover, also plants have been shown to produce NO in a variety of biochemical and chemical processes. NO has been reported to play an important role in signal transduction pathways and is included in such vital physiological responses as modulation of hormonal, wounding and defense responses, and regulation of cell death [PMID 11286923] [PMID 15231269]. About the pathway: The biosynthesis of NO in both plants and animals is primarily catalyzed by nitric oxide synthase (NOS). The debate whether or not NOS exists and operates in plants is ongoing. However, a nitric oxide synthase (AtNOS1) producing NO while converting L-arginine to citrulline has been identified and partially characterized in Arabidopsis thaliana [PMID 14526079]. Nevertheless, the controversies about the enzyme [PMID 17030145] demands further investigation to shed light on biosynthesis and regulation of NO production in plants. Argininosuccinate synthetase (ASS, EC 6.3.4.5) catalyses the condensation of citrulline and aspartate to form argininosuccinate, the immediate precursor of arginine. This enzyme has not yet been identified in Arabidopsis thaliana but the presence of argininosuccinate in Arabidopsis substantiates the existence of the reaction. The final step, the reversible conversion of argininosuccinate to arginate and fumarate catalyzed by the argininosuccinate lyase has been demonstrated in Arabidopsis; the enzyme was partially purified and characterized from Arabidopsis leaves [PMID 17651442]. This enzyme, together with argininosuccinate synthetase is also constituent of the arginine biosynthesis and the urea cycle indicating the complex regulation of these pathways in plants.

Steps:
1. 2 L-arginine + 3 NADPH + H+ + 4 dioxygen => 2 L-citrulline + 2 nitric oxide + 3 NADP+ + 4 H2O (EC 1.14.13.39; NITRIC-OXIDE-SYNTHASE-RXN)
   enzyme: nitric oxide synthase [Solanum lycopersicum], encoded by NOS. Note: A cDNA clone isolated from Solanum lycopersicum seedling tissues. The cDNA encoded an enzyme with similarity to nitric oxide synthases (NOS). This enzyme was characterized and was shown to inhibit Fe-deficiency-induced root branching. The participation of the generated NO in regulating root branching was also shown [PMID 21511908]. The paper does not cite the genbank accessions.
   follows step 3
2. L-aspartate + L-citrulline + ATP => H+ + L-arginino-succinate + pyrophosphate + AMP (EC 6.3.4.5; ARGSUCCINSYN-RXN)
   no enzyme is linked to this step in the database
3. L-arginino-succinate <=> L-arginine + fumarate (EC 4.3.2.1; ARGSUCCINLYA-RXN)
   enzyme: argininosuccinate lyase [Arabidopsis thaliana], gene not recorded; evidence: PMID 17651442. Note: The enzymatic activity reversibly converting argininosuccinate to arginine and fumarate, i.e. argininosuccinate lyase (EC 4.3.2.1) has been identified and partially purified from leaves of Arabidopsis thaliana. It has been established that the enzyme is dependent on fumarate and that the forward reaction is favored forming arginine and fumarate.

Genes (1): NOS
